PLCB1 (Homo sapiens): relations recorded in PhosphoSitePlus

PLCB1 has its phosphorylation controlled by MAPK1 [PMID 11287604, 11481231]; MAPK3 [PMID 11287604, 11481231].